Naltriben
KEGG compound C20166
Also called: NTB

## Properties
- Formula: C26H25NO4
- Exact mass: 415.1784
- Mol weight: 415.481

## Cross-references
- CAS: 111555-58-9
- PubChem: 163311909
- ChEBI: 177440
- PDB-CCD: ZY8[PDBj]
